DRP2 (dystrophin related protein 2)
Signalling relations curated in SPIKE. Organism: Homo sapiens.

- Interacts with: DTNA (IP) [PMID 10767429, 16713569]